Model - DPP9 is a negative regulator for Syk signalling, targeting active Syk for degradation by the N-end rule pathway
DPP9 is a novel component of the N-end rule pathway targeting the tyrosine kinase Syk. Daniela Justa-Schuch, et al. eLife. 2016;5:e16370. PMC5039030, F8

(A) Model: DPP9 regulates Syk signalling. By maintaining low levels of activated Syk in resting B cells DPP9 controls tonic signalling and preserves signalling capacity for the processes induced by BCR engagement. By targeting Syk for degradation after BCR engagement, DPP9 can also influence the duration of the response to antigen BCR binding. (B) Reduced DPP9 activity e.g by inhibition results in higher levels of active Syk in non-stimulated cells. This results in elevated Tonic signalling (‘signal leakage’), consequently leading to a lower response upon BCR engagement. (C) Model: DPP9 targets Syk for degradation by the N-end rule pathway. In this model, FLNA acts as a recruitment platform for binding of Syk and DPP9. FLNA then supports the cleavage of Syk by DPP9, by increasing the local concentration of Syk and DPP9, stabilizing the interaction between Syk and DPP9, or by optimizing the orientation of DPP9 and Syk. The interaction between DPP and Syk leads to the processing of Syk N-terminus which removes the dipeptide MA, and exposes a neo Syk N-terminus with serine in position 1 is exposed. Subsequently the E3 ligase Cbl binds to Syk p-Y323 initiating its ubiquitintaion and degradation by the proteasome.DOI: http://dx.doi.org/10.7554/eLife.16370.016

Automatic matches of the figure's words to Homo sapiens gene names (unchecked): BCR, SYK, DPP9, CBL, FLNA
